A KEGG ortholog group

Reactions catalysed:
Protein asparagine + G00008 <=> Dolichyl diphosphate + G00009 (R05976)

Pathways:
N-Glycan biosynthesis (map00510)
Various types of N-glycan biosynthesis (map00513)
Protein processing in endoplasmic reticulum (map04141)

Modules:
N-glycosylation by oligosaccharyltransferase (M00072)

Name of this ortholog: dolichyl-diphosphooligosaccharide--protein glycosyltransferase subunit KCP2
KEGG ortholog K28202
Symbol: KRTCAP2, KCP2

Genes in model organisms:
Homo sapiens (human): KRTCAP2
Mus musculus (house mouse): Krtcap2
Drosophila melanogaster (fruit fly): CG31460
Arabidopsis thaliana (thale cress): AT1G77350
Rattus norvegicus (rat): Krtcap2
Danio rerio (zebrafish): krtcap2
Oryza sativa japonica (Japanese rice): 4339143

Cross-references:
GO: 0008250

References:
Roboti P and High S. The oligosaccharyltransferase subunits OST48, DAD1 and KCP2 function as ubiquitous and selective modulators of mammalian N-glycosylation. J Cell Sci 125:3474-84 (2012) doi:10.1242/jcs.103952
Roboti P and High S. Keratinocyte-associated protein 2 is a bona fide subunit of the mammalian oligosaccharyltransferase. J Cell Sci 125:220-32 (2012) doi:10.1242/jcs.094599
